FCGRT
Organism: Homo sapiens
Protein name: IgG receptor FcRn large subunit p51

Receptors in cell-cell communication lists:
CD300E (CMRF35-like molecule 2): listed by Cellinker (via LIANA)
IGFLR1 (IGF-like family receptor 1): listed by Cellinker (via LIANA)
LILRA2 (Leukocyte immunoglobulin-like receptor subfamily A member 2): listed by Cellinker (via LIANA)
LILRB2 (Leukocyte immunoglobulin-like receptor subfamily B member 2): listed by Cellinker (via LIANA)
SHISA4 (Protein shisa-4): listed by Cellinker (via LIANA)